A pathway in Homo sapiens.

Interactions:
- 3P-Glycerate leads to 3P-Hydroxypyruvate (catalysed by PHGDH)
- 3P-Hydroxypyruvate leads to Phosphoserine (catalysed by PSAT1)
- Phosphoserine leads to L-Serine (catalysed by PSPH)
- L-Serine leads to Glycine (catalysed by (SHMT1, SHMT2, AMT))
- Glycine leads to Sarcosine
- Sarcosine leads to Glycine (with SARDH)
- dUMP -- dTMP (promoted by TYMS)
- Ornithine leads to Putrescine (dashed line)
- Putrescine leads to Spermidine (also taking part, side not shown in the drawing: Decarboxylated SAM)
- Spermidine leads to Spermine (also taking part, side not shown in the drawing: Decarboxylated SAM)
- Ethanolamine leads to O-Phosphoethanolamine (with (ETNK2, ETNK1))
- O-Phosphoethanolamine leads to CDP-Ethanolamine (with PCYT2)
- CDP-Ethanolamine leads to Phosphatidylethanolamine (with CEPT1)
- Phosphatidylethanolamine leads to Phosphatidylcholines (dashed line)
- Phosphatidylcholines leads to Choline (with PLD1)
- Choline leads to Acetylcholine
- Choline leads to Betaine aldehyde (catalysed by CHDH)
- Choline leads to Phosphocholine (with (CHKB, CHKA))
- Betaine aldehyde leads to Betaine (catalysed by ALDH7A1; PMID 38260464)
- Betaine leads to Dimethylglycine (catalysed by (BHMT2, BHMT))
- Dimethylglycine leads to Sarcosine (catalysed by DMGDH)
- Phosphocholine leads to CDP-choline (with (PCYT1A, PCYT1B))
- CDP-choline leads to Phosphatidylcholines (with CHPT1)
- Folic acid leads to 10-formyldihydrofolate
- 10-formyldihydrofolate leads to Tetrahydrofolic acid (catalysed by DHFR2)
- Tetrahydrofolic acid leads to 5,10-Methenyltetrahydrofolic acid (catalysed by (MTR, BHMT), (SHMT1, SHMT2, AMT))
- 5,10-Methenyltetrahydrofolic acid leads to 10-formyldihydrofolate (catalysed by TYMS)
- 5,10-Methenyltetrahydrofolic acid leads to 5-Methyltetrahydrofolic acid (catalysed by MTHFR)
- 5-Methyltetrahydrofolic acid leads to Tetrahydrofolic acid (with MTR)
- Choline -- Choline (catalysed by SLC25A48; PMID 38260464)
- 5-oxoproline leads to Glutamate
- GCLM leads to GCLC
- Glycine is converted to Glutathione (catalysed by GSS)
- H2O2 leads to H2O (with (GPX5, GPX7, GPX6, GPX4, GPX2, GPX1, GPX3))
- NADPH leads to NADP
- 10-Formyl-THF leads to THF (catalysed by (MTHFD1L (DHFR), MTHFD1))
- THF leads to Dihydrofolate (catalysed by TYMS)
- THF + L-Serine leads to 5,10-Methylene-THF + Glycine
- Dihydrofolate leads to 5,10-Methylene-THF (catalysed by (DHFR, DHFRL1 (DHFR2)))
- 5,10-Methylene-THF leads to 5,10-Methenyl-THF (catalysed by (MTHFD1, MTHFD2, MTHFD2L))
- 5,10-Methenyl-THF leads to 10-Formyl-THF (catalysed by (MTHFD2, MTHFD2L, MTHFD1L))
- L-Methionine is converted to Decarboxylated SAM
- L-Methionine leads to S-Adenosylmethionine (catalysed by (MAT2A, MAT1A, MAT2B))
- S-Adenosylmethionine is converted to S-Adenosylhomocysteine (catalysed by PEMT, (DNMT3A, DNM1, DNMT3B, DNMT3L), GNMT)
- S-Adenosylhomocysteine leads to Homocysteine (catalysed by (AHCYL1, AHCY, AHCYL2))
- Homocysteine leads to L-Methionine
- Homocysteine + L-Serine leads to L-Cystathionine (catalysed by CBS, CBSL (LOC102724560))
- L-Cystathionine leads to Homocysteine
- L-Cystathionine is converted to 2-oxobutanoate (catalysed by CTH)
- L-Cystathionine leads to L-Cysteine (catalysed by CTH)
- 2-oxobutanoate is converted to (S)-2-Aminobutanoate (catalysed by (BCAT1, BCAT2))
- (S)-2-Aminobutanoate is converted to gamma-L-Glutamyl-L-2-aminobutyrate (catalysed by (GCLC, GCLM))
- (S)-2-Aminobutanoate leads to 2-oxobutanoate (with AGXT2)
- gamma-L-Glutamyl-L-2-aminobutyrate leads to Ophthalmate (with GSS)
- L-Cysteine leads to L-Cystathionine
- L-Cysteine leads to 3-Sulfinoalanine (with CDO1)
- L-Cysteine is converted to Glutathione (catalysed by (GCLC, GCLM, GSS))
- L-Cysteine leads to Cysteine sulphinate (dashed line)
- L-Cysteine + Glutamate leads to gamma-Glutamylcysteine (with GCLC)
- 3-Sulfinoalanine leads to Hypotaurine (with CSAD, (GAD1, GAD2))
- Hypotaurine leads to Taurine
- Taurine leads to Taurochenodesoxycholic acid (with BAAT)
- Taurine leads to Taurocholic acid (with BAAT)
- Taurochenodesoxycholic acid leads to [Bile acid biosynthesis]
- Taurocholic acid leads to [Bile acid biosynthesis]
- Cysteine sulphinate leads to Hypotaurine (dashed line)
- gamma-Glutamylcysteine + Glycine leads to Glutathione (GSH) (with GSS)
- Glutathione (GSH) leads to Glutathione disulfide (GSSG)
- Glutathione disulfide (GSSG) leads to Glutathione (GSH) (with GSR)

Also drawn, without a connecting line: (SOD1, SOD3, SOD2); Total Phospholipids

Genes and proteins (69): PHGDH, PSAT1, PSPH, TYMS, DHFR, DHFR2, MTHFD1, MTHFD2, MTHFD2L, MTHFD1L, MTR, BHMT, CBS, GSS, GCLC, GCLM, ETNK2, GPX5, SOD1, CSAD, CHPT1, PCYT1A, MAT2A, GSR, PCYT1B, ETNK1, CEPT1, SOD3, MAT1A, GPX7, CTH, CHDH, DNMT3A, BHMT2, MTHFR, DNM1, PLD1, SOD2, GPX6, CHKB, GAD1, CDO1, GAD2, GNMT, SHMT1, PCYT2, SARDH, GPX4, GPX2, GPX1, GPX3, AHCYL1, LOC102724560, DMGDH, BAAT, SHMT2, CHKA, PEMT, BCAT1, AGXT2, BCAT2, AMT, MAT2B, DNMT3B, DNMT3L, AHCY, AHCYL2, ALDH7A1, SLC25A48

Metabolites: 3P-Glycerate (KEGG Compound C00597), 3P-Hydroxypyruvate (KEGG Compound C03232), Phosphoserine (KEGG Compound C01005), THF (KEGG Compound C00101), dUMP (KEGG Compound C00365), 5,10-Methenyl-THF (KEGG Compound C00445), 10-Formyl-THF (KEGG Compound C00234), 5,10-Methylene-THF (KEGG Compound C00143), Dihydrofolate (KEGG Compound C00415), dTMP (KEGG Compound C00364), Putrescine (HMDB0001414), Decarboxylated SAM (PubChem-compound 25203490), Cysteine sulphinate (PubChem-compound 6409687), Ornithine (HMDB0000214), Spermine (HMDB0001256), Spermidine (HMDB0001257), S-Adenosylhomocysteine (KEGG Compound C00021), Total Phospholipids (CHEBI:16247), L-Methionine (HMDB0000696), 3-Sulfinoalanine (KEGG Compound C00606), L-Cysteine (KEGG Compound C00097), NADP (KEGG Compound C00006), Hypotaurine (KEGG Compound C00519), Glutathione (GSH) (KEGG Compound C00051), Tetrahydrofolic acid (KEGG Compound C00101), Phosphocholine (CHEBI:18132), Ethanolamine (KEGG Compound C00189), Taurocholic acid (KEGG Compound C05122), Glutathione disulfide (GSSG) (KEGG Compound C00127), 5,10-Methenyltetrahydrofolic acid (KEGG Compound C00445), Taurochenodesoxycholic acid (KEGG Compound C05465), Glutamate (KEGG Compound C00217), CDP-choline (KEGG Compound C00307), O-Phosphoethanolamine (KEGG Compound C00346), Phosphatidylethanolamine (KEGG Compound C00350), Dimethylglycine (KEGG Compound C01026), Betaine (KEGG Compound C00719), Phosphatidylcholines (CAS 8002-43-5), L-Serine (KEGG Compound C00065), Taurine (KEGG Compound C00245), NADPH (KEGG Compound C00005), Sarcosine (KEGG Compound C00213), CDP-Ethanolamine (KEGG Compound C00570), 10-formyldihydrofolate (HMDB0006485), 5-oxoproline (KEGG Compound C01879), 5-Methyltetrahydrofolic acid (KEGG Compound C00440), L-Cystathionine (KEGG Compound C02291), Folic acid (KEGG Compound C00504), S-Adenosylmethionine (KEGG Compound C00019), Homocysteine (KEGG Compound C05330), Glycine (KEGG Compound C00037), Choline (KEGG Compound C00114), gamma-Glutamylcysteine (KEGG Compound C00669), 2-oxobutanoate (CHEBI:16763), (S)-2-Aminobutanoate (CHEBI:35619), gamma-L-Glutamyl-L-2-aminobutyrate (PubChem-compound 7014903), Ophthalmate (PubChem-compound 7018721), Acetylcholine (HMDB0000895), Glutathione (KEGG Compound C00051), Betaine aldehyde (ChEBI 15710)

Pathway name: Trans-sulfuration, one-carbon metabolism and related pathways
Organism: Homo sapiens. WikiPathways WP2525.
Classified as: classic metabolic pathway; folate mediated one-carbon metabolic pathway; folate metabolic pathway

This pathway shows the (one) carbon metabolism over grey and related pathways around it.

The one carbon donor pathway (WP2190) has been added to this one (additional conversions are coloured green for clarity of the origin); as well as WP3940 (overlapping content in bold), which was based on KEGG and inferred from Mus musculus pathway WP1770_96326 with a 100.0% conversion rate.

Proteins on this pathway have targeted assays available via the CPTAC Assay Portal.

Linked pathways: Bile acid biosynthesis
Diagram labels: Oxidative stress enzymes
References:
- Verkerke ARP et al. (2024) Mitochondrial choline import regulates purine nucleotide pools via SLC25A48. bioRxiv. PMID 38260464
- Ducker GS et al. (2017) One-Carbon Metabolism in Health and Disease. Cell Metab. PMID 27641100